ModelSEED biochemistry: compounds

Scutianine F (cpd06904): formula C38H46N5O5, charge 1, mass 652.0; SMILES C[NH2+][C@@H](Cc1ccccc1)C(=O)N1CCC[C@H]1C(=O)N[C@@H]1C(=O)N[C@@H](Cc2ccccc2)C(=O)N/C=C\c2ccc(cc2)O[C@H]1C(C)C; InChIKey OKWFLKIFQAURIN-RQXRXZBQSA-O; KEGG C10014
Zizyphine A (cpd06905): formula C33H50N5O6, charge 1, mass 612.0; SMILES CC[C@H](C)[C@H](NC(=O)[C@H]([C@@H](C)CC)[NH+](C)C)C(=O)N1CC[C@@H]2Oc3ccc(c(OC)c3)/C=C\NC(=O)[C@@H]3CCCN3C(=O)[C@H]21; InChIKey NXCUAFMNFVTKHA-YEEQOOFQSA-O; KEGG C10015
Zizyphine F (cpd06906): formula C32H48N5O6, charge 1, mass 598.0; SMILES CC[C@H](C)[C@H](NC(=O)[C@H]([C@@H](C)CC)[NH+](C)C)C(=O)N1CC[C@@H]2Oc3ccc(c(O)c3)/C=C\NC(=O)[C@@H]3CCCN3C(=O)[C@H]21; InChIKey BRUITOXHBSVJME-IIMYRAIISA-O; KEGG C10016
Agathisflavone (cpd06907): formula C30H16O10, charge -2, mass 537.0; SMILES O=c1cc(-c2ccc(O)cc2)oc2cc([O-])c(-c3c(O)cc(O)c4c(=O)cc(-c5ccc(O)cc5)oc34)c([O-])c12; InChIKey BACLASYRJRZXMY-UHFFFAOYSA-L; synonyms 6,8''-Biapigenin; KEGG C10017
Amentoflavone (cpd06908): formula C30H16O10, charge -2, mass 537.0; SMILES O=c1cc(-c2ccc(O)c(-c3c([O-])cc(O)c4c(=O)cc(-c5ccc(O)cc5)oc34)c2)oc2cc([O-])cc(O)c12; InChIKey YUSWMAULDXZHPY-UHFFFAOYSA-L; synonyms 3',8''-Biapigenin; 3',8''-biapigenin; 8-(5-(5,7-dihydroxy-4-oxo-4H-1-benzopyran-2-yl)-2-hydroxyphenyl)-5,7-dihydroxy-2-(4-hydroxyphenyl)-4H-1-benzopyran-4-one; didemethyl-ginkgetin; KEGG C10018; MetaCyc CPD-20497
Apigenin 7-(6''-malonylglucoside) (cpd06910): formula C24H21O13, charge -1, mass 517.0; SMILES O=C([O-])CC(=O)OC[C@H]1O[C@@H](Oc2cc(O)c3c(=O)cc(-c4ccc(O)cc4)oc3c2)[C@H](O)[C@@H](O)[C@@H]1O; InChIKey JXWAQRJFONLTSI-ASDZUOGYSA-M; synonyms Apigenin 7-O-(6-malonyl-beta-D-glucoside); apigenin 7-O(6-malonyl-beta-D-glucoside); apigenin 7-O-(6-O-malonyl-beta-D-glucoside); apigenin 7-O-(6-malonyl-beta-D-glucoside); KEGG C10020; MetaCyc CPD-10318; ChEBI 169949; reaction: Malonyl-CoA + Cosmetin <=> CoA + Apigenin 7-(6''-malonylglucoside) (rxn04636)
Axillarin (cpd06911): formula C17H13O8, charge -1, mass 346.0; SMILES COc1c([O-])cc2oc(-c3ccc(O)c(O)c3)c(OC)c(=O)c2c1O; InChIKey KIGVXRGRNLQNNI-UHFFFAOYSA-M; synonyms Quercetagetin 3,6-dimethyl ether; KEGG C10021
Azaleatin (cpd06912): formula C16H11O7, charge -1, mass 315.0; SMILES COc1cc([O-])cc2oc(-c3ccc(O)c(O)c3)c(O)c(=O)c12; InChIKey RJBAXROZAXAEEM-UHFFFAOYSA-M; synonyms Quercetin 5-methyl ether; KEGG C10022
Baicalein 5,6,7-trimethyl ether (cpd06914): formula C18H16O5, charge 0, mass 312.0; SMILES COc1cc2oc(-c3ccccc3)cc(=O)c2c(OC)c1OC; InChIKey HJNJAUYFFFOFBW-UHFFFAOYSA-N; KEGG C10024
Carlinoside (cpd06916): formula C26H26O15, charge -2, mass 579.0; SMILES O=c1cc(-c2ccc(O)c(O)c2)oc2c([C@@H]3OC[C@H](O)[C@H](O)[C@H]3O)c([O-])c([C@@H]3O[C@H](CO)[C@@H](O)[C@H](O)[C@H]3O)c([O-])c12; InChIKey XBGYTZHKGMCEGE-VYUBKLCTSA-L; KEGG C10026
Chlorflavonin (cpd06917): formula C18H14ClO7, charge -1, mass 378.0; SMILES COc1cc(O)c2c(=O)c(OC)c(-c3cccc(Cl)c3[O-])oc2c1OC; InChIKey JLSQXYITDXJTKL-UHFFFAOYSA-M; KEGG C10027
5,7-Dimethoxyflavone (cpd06919): formula C17H14O4, charge 0, mass 282.0; SMILES COc1cc(OC)c2c(=O)cc(-c3ccccc3)oc2c1; InChIKey JRFZSUMZAUHNSL-UHFFFAOYSA-N; synonyms Chrysin 5,7-dimethyl ether; KEGG C10029
Chrysosplenetin (cpd06920): formula C19H18O8, charge 0, mass 374.0; SMILES COc1cc(-c2oc3cc(OC)c(OC)c(O)c3c(=O)c2OC)ccc1O; InChIKey NBVTYGIYKCPHQN-UHFFFAOYSA-N; synonyms 3,6,7,3'-tetra-methylquercetagetin; 3,6,7,3'-tetramethylquercetagetin; Chrysosplenetin B; Quercetagetin 3,6,7,3'-tetramethyl ether; chrysosplenetin B; KEGG C10030; MetaCyc CPD-10529; reaction: S-Adenosyl-L-methionine + Chrysosplenol C <=> S-Adenosyl-homocysteine + H+ + Chrysosplenetin (rxn25855)
Cirsilineol (cpd06922): formula C18H15O7, charge -1, mass 344.0; SMILES COc1cc(-c2cc(=O)c3c([O-])c(OC)c(OC)cc3o2)ccc1O; InChIKey VKOSQMWSWLZQPA-UHFFFAOYSA-M; synonyms 5,4'-dihydroxy-6,7,3'-trimethoxyflavone; 5-hydroxy-2-(4-hydroxy-3-methoxyphenyl)-6,7-dimethoxy-4H-chromen-4-one; anisomelin; eupatrin; fastigenin; KEGG C10032; MetaCyc CPD-15483; reaction: S-Adenosyl-L-methionine + Cirsiliol <=> S-Adenosyl-homocysteine + H+ + Cirsilineol (rxn47033)
Cirsiliol (cpd06923): formula C17H13O7, charge -1, mass 330.0; SMILES COc1cc2oc(-c3ccc(O)c(O)c3)cc(=O)c2c([O-])c1OC; InChIKey IMEYGBIXGJLUIS-UHFFFAOYSA-M; synonyms 4H-1-benzopyran-4-one, 2-(3,4-dihydroxyphenyl)-5-hydroxy-6,7-dimethoxy-; 5,3',4'-trihydroxy-6,7-dimethoxyflavone; 6-methoxyluteolin 7-methyl ether; KEGG C10033; MetaCyc CPD-15482; reaction: S-Adenosyl-L-methionine + Cirsiliol <=> S-Adenosyl-homocysteine + H+ + Cirsilineol (rxn47033)
Cupressuflavone (cpd06924): formula C30H16O10, charge -2, mass 537.0; SMILES O=c1cc(-c2ccc(O)cc2)oc2c(-c3c(O)cc(O)c4c(=O)cc(-c5ccc(O)cc5)oc34)c([O-])cc([O-])c12; InChIKey LADPNODMUXOPRG-UHFFFAOYSA-L; synonyms 8,8''-Biapigenin; KEGG C10034
Dasytrichone (cpd06925): formula C18H15O4, charge -1, mass 295.0; SMILES C[C-]1C(=O)c2c(oc(-c3ccccc3)cc2=O)C(C)(C)C1=O; InChIKey PKAAMOBQOOOPNC-UHFFFAOYSA-N; KEGG C10035
Datiscetin (cpd06926): formula C15H8O6, charge -2, mass 285.0; SMILES O=c1c(O)c(-c2ccccc2O)oc2cc([O-])cc([O-])c12; InChIKey WCNLFPKXBGWWDS-UHFFFAOYSA-L; synonyms 3,5,7,2'-Tetrahydroxyflavone; KEGG C10036
5-Deoxykaempferol (cpd06927): formula C15H9O5, charge -1, mass 269.0; SMILES O=c1c(O)c(-c2ccc(O)cc2)oc2cc([O-])ccc12; InChIKey OBWHQJYOOCRPST-UHFFFAOYSA-M; synonyms 3,7,4'-Trihydroxyflavone; Resokaempherol; KEGG C10037
Diosmetin (cpd06928): formula C16H11O6, charge -1, mass 300.0; SMILES COc1ccc(-c2cc(=O)c3c(O)cc([O-])cc3o2)cc1O; InChIKey MBNGWHIJMBWFHU-UHFFFAOYSA-M; synonyms 3',5,7-trihydroxy-4'-methoxyflavone; 5,7-dihydroxy-2-(3-hydroxy-4-methoxyphenyl)-4-benzopyrone; Luteolin 4'-methyl ether; luteolin 4'-methyl ether; salinigricoflavonol; KEGG C10038; MetaCyc CPD-20639
Diosmin (cpd06929): formula C28H31O15, charge -1, mass 608.0; SMILES COc1ccc(-c2cc(=O)c3c([O-])cc(O[C@@H]4O[C@H](CO[C@@H]5O[C@@H](C)[C@H](O)[C@@H](O)[C@H]5O)[C@@H](O)[C@H](O)[C@H]4O)cc3o2)cc1O; InChIKey GZSOSUNBTXMUFQ-YFAPSIMESA-M; synonyms Diosmetin 7-O-rutinoside; KEGG C10039
Eupatilin (cpd06930): formula C18H15O7, charge -1, mass 344.0; SMILES COc1ccc(-c2cc(=O)c3c(O)c(OC)c([O-])cc3o2)cc1OC; InChIKey DRRWBCNQOKKKOL-UHFFFAOYSA-M; KEGG C10040
Fisetin (cpd06931): formula C15H9O6, charge -1, mass 285.0; SMILES O=c1c(O)c(-c2ccc(O)c(O)c2)oc2cc([O-])ccc12; InChIKey XHEFDIBZLJXQHF-UHFFFAOYSA-M; synonyms 2-(3,4-dihydroxyphenyl)-3,7-dihydroxy-4H-1-benzopyran-4-one; 3,3',4',7-tetrahydroxyflavone; 5-desoxyquercetin; 7,3',4'-Trihydroxyflavonol; 7,3',4'-trihydroxyflavonol; Fietin; Fisetholz; Fustel; KEGG C10041; MetaCyc CPD-13503
Fisetin 8-C-glucoside (cpd06932): formula C21H19O11, charge -1, mass 447.0; SMILES O=c1c(O)c(-c2ccc(O)c(O)c2)oc2c([C@@H]3O[C@H](CO)[C@@H](O)[C@H](O)[C@H]3O)c([O-])ccc12; InChIKey GVDZEEZFEKPWPL-GOXGMXGVSA-M; KEGG C10042
Galangin 3,5,7-trimethyl ether (cpd06935): formula C18H16O5, charge 0, mass 312.0; SMILES COc1cc(OC)c2c(=O)c(OC)c(-c3ccccc3)oc2c1; InChIKey CBTHKWVPSIGKMI-UHFFFAOYSA-N; synonyms 3,5,7-Trimethoxyflavone; Chromen-4-one, 3,5,7-trimethoxy-2-phenyl-; KEGG C10045
Geraldone (cpd06937): formula C16H11O5, charge -1, mass 284.0; SMILES COc1cc(-c2cc(=O)c3ccc([O-])cc3o2)ccc1O; InChIKey OUMMPAFEQHTYIZ-UHFFFAOYSA-M; synonyms 5-Deoxychrysoeriol; KEGG C10047
Ginkgetin (cpd06938): formula C32H21O10, charge -1, mass 565.0; SMILES COc1cc(O)c2c(=O)cc(-c3ccc(OC)c(-c4c([O-])cc(O)c5c(=O)cc(-c6ccc(O)cc6)oc45)c3)oc2c1; InChIKey AIFCFBUSLAEIBR-UHFFFAOYSA-M; synonyms Amentoflavone 7,4'-dimethyl ether; KEGG C10048
Glepidotin A (cpd06939): formula C20H17O5, charge -1, mass 337.0; SMILES CC(C)=CCc1c([O-])cc(O)c2c(=O)c(O)c(-c3ccccc3)oc12; InChIKey WCSHKPNHOSDFGK-UHFFFAOYSA-M; synonyms 8-(3,3-DMA)galangin; 8-(3,3-Dimethylallyl)galangin; 8-Prenylgalangin; KEGG C10049
Gossypetin 8-rhamnoside (cpd06940): formula C21H19O12, charge -1, mass 463.0; SMILES C[C@@H]1O[C@@H](Oc2c(O)cc(O)c3c(=O)c([O-])c(-c4ccc(O)c(O)c4)oc23)[C@H](O)[C@H](O)[C@H]1O; InChIKey LXSRQKADIMPZPQ-QBURSZLVSA-M; KEGG C10050
Gossypin (cpd06941): formula C21H18O13, charge -2, mass 479.0; SMILES O=c1c([O-])c(-c2ccc(O)c(O)c2)oc2c(O[C@@H]3O[C@H](CO)[C@@H](O)[C@H](O)[C@H]3O)c([O-])cc(O)c12; InChIKey SJRXVLUZMMDCNG-KKPQBLLMSA-L; synonyms Gossypetin 8-O-glucoside; KEGG C10051
Athyriol (cpd06942): formula C14H10O6, charge 0, mass 273.0; SMILES COc1cc(O)c2c(=O)c3cc(O)c(O)cc3oc2c1; InChIKey IFNAQIAMTNJLIF-UHFFFAOYSA-N; synonyms 3-Methoxy-1,6,7-trihydroxyxanthone; KEGG C10052
Bellidifolin (cpd06943): formula C14H10O6, charge 0, mass 274.0; SMILES COc1cc(O)c2c(=O)c3c(O)ccc(O)c3oc2c1; InChIKey JDIORNFCMMYMLF-UHFFFAOYSA-N; synonyms 3-Methoxy-1,5,8-trihydroxyxanthone; KEGG C10053
Calophyllin B (cpd06944): formula C18H15O4, charge -1, mass 296.0; SMILES CC(C)=CCc1ccc2c(=O)c3c([O-])cccc3oc2c1O; InChIKey APHJPNXEBUUMKB-UHFFFAOYSA-M; synonyms 6-(3,3-Dimethylallyl)-1,5-dihydroxyxanthone; KEGG C10054
Dehydrocycloguanandin (cpd06945): formula C18H14O4, charge 0, mass 294.0; SMILES CC1(C)C=Cc2ccc3c(=O)c4c(O)cccc4oc3c2O1; InChIKey WTSFSOWKXDTLJX-UHFFFAOYSA-N; KEGG C10055
Demethylbellidifolin (cpd06946): formula C13H8O6, charge 0, mass 260.0; SMILES O=c1c2c(O)cc(O)cc2oc2c(O)ccc(O)c12; InChIKey MPXAWSABMVLIBU-UHFFFAOYSA-N; synonyms 1,3,5,8-Tetrahydroxyxanthone; 1,3,5,8-tetrahydroxyxanthone; KEGG C10056; MetaCyc CPD-6885; reaction: NADPH + O2 + 2 H+ + 1,3,5-Trihydroxyxanthone => H2O + NADP + Demethylbellidifolin (rxn24302)
Hinokiflavone (cpd06947): formula C30H15O10, charge -3, mass 537.0; SMILES O=c1cc(-c2ccc(Oc3c([O-])cc4oc(-c5ccc(O)cc5)cc(=O)c4c3[O-])cc2)oc2cc([O-])cc(O)c12; InChIKey WTDHMFBJQJSTMH-UHFFFAOYSA-K; KEGG C10057
Dinatin (cpd06948): formula C16H11O6, charge -1, mass 300.0; SMILES COc1c([O-])cc2oc(-c3ccc(O)cc3)cc(=O)c2c1O; InChIKey IHFBPDAQLQOCBX-UHFFFAOYSA-M; synonyms Hispidulin; Scutellarein 6-methyl ether; KEGG C10058
6-Deoxyjacareubin (cpd06949): formula C18H13O5, charge -1, mass 310.0; SMILES CC1(C)C=Cc2c(cc3oc4c(O)cccc4c(=O)c3c2[O-])O1; InChIKey NHNIESSJWQBRJW-UHFFFAOYSA-M; KEGG C10059
3,5-Dimethoxy-1,6-dihydroxyxanthone (cpd06950): formula C15H12O6, charge 0, mass 288.0; SMILES COc1cc(O)c2c(=O)c3ccc(O)c(OC)c3oc2c1; InChIKey VKZMZDFCRUHZNI-UHFFFAOYSA-N; KEGG C10060
Euxanthone (cpd06951): formula C13H8O4, charge 0, mass 228.0; SMILES O=c1c2cc(O)ccc2oc2cccc(O)c12; InChIKey KDXFPEKLLFWHMN-UHFFFAOYSA-N; synonyms 1,7-Dihydroxyxanthone; KEGG C10061
Gambogic acid (cpd06952): formula C38H43O8, charge -1, mass 627.0; SMILES CC(C)=CCC[C@]1(C)C=Cc2c(O)c3c(c(CC=C(C)C)c2O1)O[C@]12C(=C[C@@H]4CC1C(C)(C)OC2(C/C=C(/C)C(=O)[O-])C4=O)C3=O; InChIKey GEZHEQNLKAOMCA-OAWOWVGUSA-M; KEGG C10062
Gartanin (cpd06953): formula C23H24O6, charge 0, mass 395.0; SMILES CC(C)=CCc1c(O)c(CC=C(C)C)c2oc3c(O)ccc(O)c3c(=O)c2c1O; InChIKey OJXQLGQIDIPMTE-UHFFFAOYSA-N; synonyms 1,3,5,8-Tetrahydroxy-2,4-diprenylxanthone; KEGG C10063
Gentiacaulein (cpd06954): formula C15H12O6, charge 0, mass 288.0; SMILES COc1cc(O)c2c(=O)c3c(OC)c(O)ccc3oc2c1; InChIKey WYOSCUWDVFHQFY-UHFFFAOYSA-N; synonyms 2,8-Dihydroxy-1,6-dimethoxyxanthone; KEGG C10064
Gentisin (cpd06956): formula C14H10O5, charge 0, mass 258.0; SMILES COc1cc(O)c2c(=O)c3cc(O)ccc3oc2c1; InChIKey XOXYHGOIRWABTC-UHFFFAOYSA-N; synonyms 1,7-Dihydroxy-3-methoxyxanthone; KEGG C10066
Irisxanthone (cpd06957): formula C20H18O11, charge -2, mass 435.0; SMILES COc1c([O-])ccc2c(=O)c3c(O)c([C@@H]4O[C@H](CO)[C@@H](O)[C@H](O)[C@H]4O)c([O-])cc3oc12; InChIKey MTQVPZUZBBTLNO-HSLVGEKZSA-L; KEGG C10067
6-Hydroxykaempferol (cpd06958): formula C15H8O7, charge -2, mass 300.0; SMILES O=c1c(O)c(-c2ccc(O)cc2)oc2cc([O-])c(O)c([O-])c12; InChIKey LFPHMXIOQBBTSS-UHFFFAOYSA-L; KEGG C10068
Isoathyriol (cpd06959): formula C14H10O6, charge 0, mass 274.0; SMILES COc1cc2oc3cc(O)cc(O)c3c(=O)c2cc1O; InChIKey DHIJSMOHBJPOJU-UHFFFAOYSA-N; synonyms 6-Methoxy-1,3,7-trihydroxyxanthone; KEGG C10069
Isogentisin (cpd06960): formula C14H10O5, charge 0, mass 258.0; SMILES COc1ccc2oc3cc(O)cc(O)c3c(=O)c2c1; InChIKey FVIYCYAHKMJVJK-UHFFFAOYSA-N; synonyms 1,3-Dihydroxy--7-methoxyxanthone; KEGG C10070